# yyaT to yyaS operon

Organism: Bacillus subtilis 168
Source: SubtiWiki

Genes in order:
1. yyaT (BSU_40720): unknown
2. yyaS (BSU_40730): unknown
